# Selegiline
KEGG compound C07245

Properties
Formula: C13H17N
Exact mass: 187.1361
Mol weight: 187.28

Comment
Same as: D03731

Cross-references
CAS: 14611-51-9
PubChem: 9454
ChEBI: 9086
NIKKAJI: J34.132K
